Genetic glycoengineering in mammalian cells
Genetic glycoengineering in mammalian cells. Yoshiki Narimatsu, et al. J Biol Chem. 2021;296:100448. PMC8042171, F2

Overview of principles and strategies for stable genetic engineering of cellular glycosylation capacities.A, overview of the 16 human glycosylation pathways with predicted assignments of 173 glycosyltransferase genes to the major biosynthetic steps using the rainbow display organization (, ). The rainbow depiction of glycosylation pathways illustrates the major biosynthetic steps organized into pathway-specific steps (right part with even colored according to the initial monosaccharide except for glycolipids) and pathway nonspecific steps (left part with toned colors) with predicted GT genes assigned. Note that this is a simplified scheme of pathways and GT genes are assigned only to the primary predicted functions. Genetic engineering of glycosylation requires considering the properties of individual enzymes and their potential effects on the cellular glycosylation pathways. Loss or gain of a GT may have highly specific effects or wider effects on multiple glycosylation pathways. Glycosylation steps covered exclusively by one unique enzyme (nonredundant steps), e.g., core α6-fucosylation of N-glycans by FUT8, yield highly specific and predictable outcomes with loss/gain engineering. Steps covered by multiple isoenzymes with overlapping functions (redundant steps) may or may not yield easily predictable outcomes, and the outcome may vary in cells dependent on the expression of such isoenzymes. Most steps in elongation and branching and capping are covered by partial redundancies by multiple isoenzymes. For example, sialylation by any of the four sialyltransferase subfamilies is covered by partial redundancies, and, e.g., combinatorial KO of three genes is required to selectively eliminate α3-sialylation on N-glycans (KO of ST3GAL3/4/6), while KO of two genes is required to selectively eliminate α3-sialylation of core1 O-glycans (KO ST3GAL1/2). Glycan symbols are displayed in the Symbol Nomenclature for Glycans (SNFG) format (). B, graphic depiction of current nuclease-based gene-editing tools for knockout (KO) and knock-in (KI) of genes, and emerging CRISPR-based technologies for regulating and activating gene expression.

Automatic matches of the figure's words to Homo sapiens gene names (unchecked): PIGB, PIGZ, ST3GAL5, ST3GAL3, ST3GAL1, ST3GAL6, ST3GAL2, ST3GAL4, PIGV, PIGM, PIGA, B3GALT1, UGT8, B4GALNT1, B3GALT4, B4GALT5, ST6GALNAC4, ST6GALNAC2, ST6GALNAC5, ST6GALNAC1, ST6GALNAC6, ST6GALNAC3, B4GALNT3, A4GALT, UGCG, ST8SIA6, ST8SIA1, ST8SIA3, ST8SIA4, ST8SIA5, ST8SIA2, B3GNT5, MGAT2, FUT8, B4GALNT2, STT3A, STT3B, B4GALT1, B4GALT3, B4GALT4, ALG2, ALG1, ALG3, ALG13, MGAT3, ALG10, ALG8, UGGT2, UGGT1, MGAT1, MGAT4D, ABO, GCNT3, GCNT4, TH, B3GNT2, B3GNT3, B3GNT4, B3GNT6, B3GNT9, B3GNT7, B3GNT8, HT, GALNT8, GALNT3, GALNT10, GALNT11, GALNT6, GALNT18, GALNT4, GALNT2, GALNT7, GALNT5, GALNT12, GALNT13, GALNT9, GALNT16, GALNT1, GCNT1, B3GAT1, C1GALT1, MFNG, LFNG, RFNG, POFUT1, FUT5, FUT3, GCNT2, GCNT7, POFUT2, B3GLCT, FUT7, FUT4, FUT6, OGT, MGAT5B, FUT1, B3GALNT2, GAL, LARGE1, LARGE2, FKTN, RXYLT1, FKRP, TMTC4, TMTC3, TMTC1, TMTC2, DPY19L4, DPY19L1, DPY19L3, DPY19L2, XXYLT1, GXYLT2, GXYLT1, POGLUT1, POGLUT3, POGLUT2, EXT1, EXTL3, EXTL1, EXTL2, B4GALT7, B3GAT3, XYLT1, XYLT2, CHPF, CHPF2, CHSY1, CHSY3, CSGALNACT1, CSGALNACT2, TPO, PLOD3, COLGALT2, COLGALT1, C2
